EC 5.4.99.27: tRNA pseudouridine(13) synthase

Other names: tRNA Psi(13) synthase
Class: Isomerases (EC 5.-.-.-) > Intramolecular transferases (EC 5.4.-.-) > Transferring other groups (EC 5.4.99.-)
Reaction catalysed:
- uridine(13) in tRNA = pseudouridine(13) in tRNA
Rhea reactions: uridine(13) in tRNA = pseudouridine(13) in tRNA (RHEA:42540)
Comments:
- Pseudouridine synthase PusS from Escherichia coli specifically acts on uridine(13) in tRNA.
- The Pus7 protein from Saccharomyces cerevisiae is a multisite-multisubstrate pseudouridine synthase that is able to modify uridine(13) in several yeast tRNAs, uridine(35) in the pre-tRNA(Tyr), uridine(35) in U2 small nuclear RNA, and uridine(50) in 5S rRNA.

Swiss-Prot proteins (194 in 192 organisms):
- Actinobacillus succinogenes (strain ATCC 55618 / DSM 22257 / CCUG 43843 / 130Z): truD (A6VR02)
- Aeromonas hydrophila subsp. hydrophila (strain ATCC 7966 / DSM 30187 / BCRC 13018 / CCUG 14551 / JCM 1027 / KCTC 2358 / NCIMB 9240 / NCTC 8049): truD (A0KGH7)
- Aeromonas salmonicida (strain A449): truD (A4SRB7)
- Aliivibrio fischeri (strain ATCC 700601 / ES114) (Vibrio fischeri): truD (Q5E330)
- Aliivibrio fischeri (strain MJ11) (Vibrio fischeri): truD (B5FAF5)
- Aliivibrio salmonicida (strain LFI1238) (Vibrio salmonicida (strain LFI1238)): truD (B6EKL4)
- Anaeromyxobacter dehalogenans (strain 2CP-C): truD (Q2IFQ4)
- Anaeromyxobacter dehalogenans (strain ATCC BAA-258 / DSM 21875 / 2CP-1): truD (B8J7C8)
- Anaeromyxobacter sp. (strain Fw109-5): truD (A7HGV2)
- Aquifex aeolicus (strain VF5): truD (O67616)
- Archaeoglobus fulgidus (strain ATCC 49558 / DSM 4304 / JCM 9628 / NBRC 100126 / VC-16): truD (O28596)
- Azotobacter vinelandii (strain DJ / ATCC BAA-1303): truD (C1DSR9)
- Campylobacter jejuni (strain RM1221): truD (Q5HSX3)
- Campylobacter jejuni subsp. doylei (strain ATCC BAA-1458 / RM4099 / 269.97): truD (A7H5G6)
- Campylobacter jejuni subsp. jejuni serotype O:2 (strain ATCC 700819 / NCTC 11168): truD (Q9PMK3)
- Campylobacter jejuni subsp. jejuni serotype O:23/36 (strain 81-176): truD (A1W165)
- Campylobacter jejuni subsp. jejuni serotype O:6 (strain 81116 / NCTC 11828): truD (A8FNC4)
- Cellvibrio japonicus (strain Ueda107) (Pseudomonas fluorescens subsp. cellulosa): truD (B3PJA9)
- Chromohalobacter israelensis (strain ATCC BAA-138 / DSM 3043 / CIP 106854 / NCIMB 13768 / 1H11) (Chromohalobacter salexigens): truD (Q1QU75)
- Citrobacter koseri (strain ATCC BAA-895 / CDC 4225-83 / SGSC4696): truD (A8ANV9)
- Colwellia psychrerythraea (strain 34H / ATCC BAA-681) (Vibrio psychroerythus): truD (Q487E7)
- Cronobacter sakazakii (strain ATCC BAA-894) (Enterobacter sakazakii): truD (A7MJ59)
- Deinococcus radiodurans (strain ATCC 13939 / DSM 20539 / JCM 16871 / CCUG 27074 / LMG 4051 / NBRC 15346 / NCIMB 9279 / VKM B-1422 / R1): truD (Q9RSX8)
- Ectopseudomonas mendocina (strain ymp) (Pseudomonas mendocina): truD (A4XWR3)
- Edwardsiella ictaluri (strain 93-146): truD (C5BGI9)
- Enterobacter sp. (strain 638): truD (A4WDV0)
- Erwinia tasmaniensis (strain DSM 17950 / CFBP 7177 / CIP 109463 / NCPPB 4357 / Et1/99): truD (B2VFZ5)
- Escherichia coli (strain 55989 / EAEC): truD (B7LEG3)
- Escherichia coli (strain ATCC 8739 / DSM 1576 / NBRC 3972 / NCIMB 8545 / WDCM 00012 / Crooks): truD (B1IUT4)
- Escherichia coli (strain K12 / DH10B): truD (B1XCS1)
- Escherichia coli (strain K12 / MC4100 / BW2952): truD (C4ZZP9)
- Escherichia coli (strain K12): truD (Q57261)
- Escherichia coli (strain SE11): truD (B6I6D5)
- Escherichia coli (strain SMS-3-5 / SECEC): truD (B1LQ65)
- Escherichia coli (strain UTI89 / UPEC): truD (Q1R7U6)
- Escherichia coli O127:H6 (strain E2348/69 / EPEC): truD (B7UHG4)
- Escherichia coli O139:H28 (strain E24377A / ETEC): truD (A7ZQI9)
- Escherichia coli O157:H7: truD (Q8X7Y6)
- Escherichia coli O157:H7 (strain EC4115 / EHEC): truD (B5Z3A7)
- Escherichia coli O17:K52:H18 (strain UMN026 / ExPEC): truD (B7N6X5)
- Escherichia coli O1:K1 / APEC: truD (A1AET9)
- Escherichia coli O45:K1 (strain S88 / ExPEC): truD (B7MKL9)
- Escherichia coli O6:H1 (strain CFT073 / ATCC 700928 / UPEC): truD (Q8FEJ7)
- Escherichia coli O6:K15:H31 (strain 536 / UPEC): truD (Q0TEB3)
- Escherichia coli O7:K1 (strain IAI39 / ExPEC): truD (B7NT89)
- Escherichia coli O8 (strain IAI1): truD (B7LXF7)
- Escherichia coli O81 (strain ED1a): truD (B7MZ46)
- Escherichia coli O9:H4 (strain HS): truD (A8A3M4)
- Escherichia fergusonii (strain ATCC 35469 / DSM 13698 / CCUG 18766 / IAM 14443 / JCM 21226 / LMG 7866 / NBRC 102419 / NCTC 12128 / CDC 0568-73): truD (B7LWL0)
- Geobacter metallireducens (strain ATCC 53774 / DSM 7210 / GS-15): truD (Q39R76)
- Geobacter sp. (strain M21): truD (C6E4K4)
- Geobacter sulfurreducens (strain ATCC 51573 / DSM 12127 / PCA): truD (P60347)
- Geotalea daltonii (strain DSM 22248 / JCM 15807 / FRC-32) (Geobacter daltonii): truD (B9M644)
- Haemophilus influenzae (strain 86-028NP): truD (Q4QML9)
- Haemophilus influenzae (strain ATCC 51907 / DSM 11121 / KW20 / Rd): truD (P44039)
- Haemophilus influenzae (strain PittEE): truD (A5UE25)
- Haloarcula marismortui (strain ATCC 43049 / DSM 3752 / JCM 8966 / VKM B-1809) (Halobacterium marismortui): truD (Q5V1E6)
- Halobacterium salinarum (strain ATCC 29341 / DSM 671 / R1): truD (B0R2Y4)
- Halobacterium salinarum (strain ATCC 700922 / JCM 11081 / NRC-1) (Halobacterium halobium): truD (Q9HSG5)
- Helicobacter acinonychis (strain Sheeba): truD (Q17WX3)
- Helicobacter hepaticus (strain ATCC 51449 / 3B1): truD (P59892)
- Helicobacter pylori (strain ATCC 700392 / 26695) (Campylobacter pylori): truD (P55985)
- Helicobacter pylori (strain DSM 105292 / G27): truD (B5Z7T0)
- Helicobacter pylori (strain HPAG1): truD (Q1CSU8)
- Helicobacter pylori (strain J99 / ATCC 700824) (Campylobacter pylori J99): truD (Q9ZKS5)
- Helicobacter pylori (strain P12): truD (B6JME7)
- Helicobacter pylori (strain Shi470): truD (B2UU74)
- Histophilus somni (strain 129Pt) (Haemophilus somnus): truD (Q0I5H8)
- Histophilus somni (strain 2336) (Haemophilus somnus): truD (B0URU7)
- Hydrogenovibrio crunogenus (strain DSM 25203 / XCL-2) (Thiomicrospira crunogena): truD (Q31J61)
- Idiomarina loihiensis (strain ATCC BAA-735 / DSM 15497 / L2-TR): truD (Q5QUC5)
- Klebsiella pneumoniae subsp. pneumoniae (strain ATCC 700721 / MGH 78578): truD (A6TD37)
- Klebsiella variicola (strain 342) (Klebsiella pneumoniae): truD (B5XV36)
- Legionella pneumophila (strain Corby): truD (A5ICB9)
- Legionella pneumophila (strain Lens): truD (Q5WWQ2)
- Legionella pneumophila (strain Paris): truD (Q5X4T2)
- Legionella pneumophila subsp. pneumophila (strain Philadelphia 1 / ATCC 33152 / DSM 7513): truD (Q5ZV19)
- Leptospira interrogans serogroup Icterohaemorrhagiae serovar Lai (strain 56601): truD (Q8F8N2)
- Leptospira interrogans serogroup Icterohaemorrhagiae serovar copenhageni (strain Fiocruz L1-130): truD (Q72N01)
- Mannheimia succiniciproducens (strain KCTC 0769BP / MBEL55E): truD (Q65Q80)
- Marinobacter nauticus (strain ATCC 700491 / DSM 11845 / VT8) (Marinobacter aquaeolei): truD (A1TZ52)
- Methanocaldococcus jannaschii (strain ATCC 43067 / DSM 2661 / JAL-1 / JCM 10045 / NBRC 100440) (Methanococcus jannaschii): truD1 (Q58008), truD2 (Q58759)
- Methanococcoides burtonii (strain DSM 6242 / NBRC 107633 / OCM 468 / ACE-M): truD (Q12WH6)
- Methanococcus aeolicus (strain ATCC BAA-1280 / DSM 17508 / OCM 812 / Nankai-3): truD (A6UV17)
- Methanococcus maripaludis (strain C5 / ATCC BAA-1333): truD (A4FYL2)
- Methanococcus maripaludis (strain DSM 14266 / JCM 13030 / NBRC 101832 / S2 / LL): truD1 (Q6M1A3), truD2 (Q6LZL0)
- Methanococcus vannielii (strain ATCC 35089 / DSM 1224 / JCM 13029 / OCM 148 / SB): truD (A6USB0)
- Methanopyrus kandleri (strain AV19 / DSM 6324 / JCM 9639 / NBRC 100938): truD (Q8TXJ7)
- Methanosarcina acetivorans (strain ATCC 35395 / DSM 2834 / JCM 12185 / C2A): truD (Q8TKX2)
- Methanosarcina barkeri (strain Fusaro / DSM 804): truD (Q466V2)
- Methanosarcina mazei (strain ATCC BAA-159 / DSM 3647 / Goe1 / Go1 / JCM 11833 / OCM 88) (Methanosarcina frisia): truD (Q8Q0M2)
- Methanothermobacter thermautotrophicus (strain ATCC 29096 / DSM 1053 / JCM 10044 / NBRC 100330 / Delta H) (Methanobacterium thermoautotrophicum): truD (O27572)
- Methylococcus capsulatus (strain ATCC 33009 / NCIMB 11132 / Bath): truD (Q604M0)
- Nanoarchaeum equitans (strain Kin4-M): truD (P60348)
- Natronomonas pharaonis (strain ATCC 35678 / DSM 2160 / CIP 103997 / JCM 8858 / NBRC 14720 / NCIMB 2260 / Gabara) (Halobacterium pharaonis): truD (Q3IMF3)
- Nitratiruptor sp. (strain SB155-2): truD (A6Q2U7)
- Nitrosococcus oceani (strain ATCC 19707 / BCRC 17464 / JCM 30415 / NCIMB 11848 / C-107): truD (Q3JCS7)
- Pasteurella multocida (strain Pm70): truD (Q9CKK4)
- Pectobacterium atrosepticum (strain SCRI 1043 / ATCC BAA-672) (Erwinia carotovora subsp. atroseptica): truD (Q6D1B5)
- Pectobacterium carotovorum subsp. carotovorum (strain PC1): truD (C6DDG0)
- Photobacterium profundum (strain SS9): truD (Q6LMT5)
- Photorhabdus laumondii subsp. laumondii (strain DSM 15139 / CIP 105565 / TT01) (Photorhabdus luminescens subsp. laumondii): truD (Q7N8K5)
- Picrophilus torridus (strain ATCC 700027 / DSM 9790 / JCM 10055 / NBRC 100828 / KAW 2/3): truD (Q6L1R2)
- Proteus mirabilis (strain HI4320): truD (B4F225)
- Pseudoalteromonas atlantica (strain T6c / ATCC BAA-1087): truD (Q15P29)
- Pseudoalteromonas translucida (strain TAC 125): truD (Q3IDQ4)
- Pseudomonas aeruginosa (strain ATCC 15692 / DSM 22644 / CIP 104116 / JCM 14847 / LMG 12228 / 1C / PRS 101 / PAO1): truD (Q9HY04)
- Pseudomonas aeruginosa (strain LESB58): truD (B7V8C2)
- Pseudomonas aeruginosa (strain UCBPP-PA14): truD (Q02R98)
- Pseudomonas entomophila (strain DSM 28517 / CCUG 61470 / CECT 7985 / L48): truD (Q1I653)
- Pseudomonas fluorescens (strain ATCC BAA-477 / NRRL B-23932 / Pf-5): truD (Q4KHE9)
- Pseudomonas fluorescens (strain Pf0-1): truD (Q3KH85)
- Pseudomonas fluorescens (strain SBW25): truD (C3K704)
- Pseudomonas paraeruginosa (strain DSM 24068 / PA7) (Pseudomonas aeruginosa (strain PA7)): truD (A6V1G2)
- Pseudomonas putida (strain ATCC 47054 / DSM 6125 / CFBP 8728 / NCIMB 11950 / KT2440): truD (Q88MF2)
- Pseudomonas putida (strain ATCC 700007 / DSM 6899 / JCM 31910 / BCRC 17059 / LMG 24140 / F1): truD (A5W822)
- Pseudomonas putida (strain GB-1): truD (B0KSC6)
- Pseudomonas putida (strain W619): truD (B1JB31)
- Pseudomonas savastanoi pv. phaseolicola (strain 1448A / Race 6) (Pseudomonas syringae pv. phaseolicola (strain 1448A / Race 6)): truD (Q48F86)
- Pseudomonas syringae pv. syringae (strain B728a): truD (Q4ZWQ1)
- Pseudomonas syringae pv. tomato (strain ATCC BAA-871 / DC3000): truD (Q886L6)
- Psychrobacter arcticus (strain DSM 17307 / VKM B-2377 / 273-4): truD (Q4FR14)
- Pyrobaculum aerophilum (strain ATCC 51768 / DSM 7523 / JCM 9630 / CIP 104966 / NBRC 100827 / IM2): truD (Q8ZTR2)
- Pyrobaculum arsenaticum (strain DSM 13514 / JCM 11321 / PZ6): truD (A4WLG8)
- Pyrobaculum islandicum (strain DSM 4184 / JCM 9189 / GEO3): truD (A1RRV7)
- Pyrobaculum neutrophilum (strain DSM 2338 / JCM 9278 / NBRC 100436 / V24Sta) (Thermoproteus neutrophilus): truD (B1Y9W7)
- Pyrococcus abyssi (strain GE5 / Orsay): truD (Q9V107)
- Pyrococcus furiosus (strain ATCC 43587 / DSM 3638 / JCM 8422 / Vc1): truD (Q8U0N1)
- Pyrococcus horikoshii (strain ATCC 700860 / DSM 12428 / JCM 9974 / NBRC 100139 / OT-3): truD (O59207)
- Saccharolobus solfataricus (strain ATCC 35092 / DSM 1617 / JCM 11322 / P2) (Sulfolobus solfataricus): truD (Q980V2)
- Saccharomyces cerevisiae (strain ATCC 204508 / S288c) (Baker's yeast): PUS7 (Q08647)
- Salmonella agona (strain SL483): truD (B5F409)
- Salmonella arizonae (strain ATCC BAA-731 / CDC346-86 / RSK2980): truD (A9MF30)
- Salmonella choleraesuis (strain SC-B67): truD (Q57KJ6)
- Salmonella dublin (strain CT_02021853): truD (B5FTS3)
- Salmonella enteritidis PT4 (strain P125109): truD (B5QW16)
- Salmonella gallinarum (strain 287/91 / NCTC 13346): truD (B5RDQ1)
- Salmonella heidelberg (strain SL476): truD (B4TFW5)
- Salmonella newport (strain SL254): truD (B4T455)
- Salmonella paratyphi A (strain AKU_12601): truD (B5BEY2)
- Salmonella paratyphi A (strain ATCC 9150 / SARB42): truD (Q5PEG3)
- Salmonella paratyphi B (strain ATCC BAA-1250 / SPB7): truD (A9N2D1)
- Salmonella paratyphi C (strain RKS4594): truD (C0PXA5)
- Salmonella schwarzengrund (strain CVM19633): truD (B4TTV9)
- Salmonella typhi: truD (Q8Z473)
- Salmonella typhimurium (strain LT2 / SGSC1412 / ATCC 700720): truD (Q8ZMF8)
- Schizosaccharomyces pombe (strain 972 / ATCC 24843) (Fission yeast): pus7 (O74343)
- Serratia proteamaculans (strain 568): truD (A8G9Z4)
- Shewanella oneidensis (strain ATCC 700550 / JCM 31522 / CIP 106686 / LMG 19005 / NCIMB 14063 / MR-1): truD (Q8EBR4)
- Shigella boydii serotype 18 (strain CDC 3083-94 / BS512): truD (B2TZI6)
- Shigella boydii serotype 4 (strain Sb227): truD (Q31XA7)
- Shigella dysenteriae serotype 1 (strain Sd197): truD (Q32CI5)
- Shigella flexneri: truD (Q83QE3)
- Shigella flexneri serotype 5b (strain 8401): truD (Q0T1H6)
- Shigella sonnei (strain Ss046): truD (Q3YYB7)
- Stutzerimonas stutzeri (strain A1501) (Pseudomonas stutzeri): truD (A4VJV1)
- Sulfurimonas denitrificans (strain ATCC 33889 / DSM 1251) (Thiomicrospira denitrificans (strain ATCC 33889 / DSM 1251)): truD (Q30RS1)
- Sulfurisphaera tokodaii (strain DSM 16993 / JCM 10545 / NBRC 100140 / 7) (Sulfolobus tokodaii): truD (Q976I1)
- Syntrophotalea carbinolica (strain DSM 2380 / NBRC 103641 / GraBd1) (Pelobacter carbinolicus): truD (Q3A6I8)
- Thermococcus gammatolerans (strain DSM 15229 / JCM 11827 / EJ3): truD (C5A1W0)
- Thermococcus kodakarensis (strain ATCC BAA-918 / JCM 12380 / KOD1) (Pyrococcus kodakaraensis (strain KOD1)): truD (Q5JDB6)
- Thermococcus onnurineus (strain NA1): truD (B6YTE4)
- Thermococcus sibiricus (strain DSM 12597 / MM 739): truD (C6A1K9)
- Thermoplasma acidophilum (strain ATCC 25905 / DSM 1728 / JCM 9062 / NBRC 15155 / AMRC-C165): truD (Q9HLL3)
- Thermoplasma volcanium (strain ATCC 51530 / DSM 4299 / JCM 9571 / NBRC 15438 / GSS1): truD (Q978K9)
- Thermus thermophilus (strain ATCC 27634 / DSM 579 / HB8): truD (Q5SI49)
- Thermus thermophilus (strain ATCC BAA-163 / DSM 7039 / HB27): truD (Q72IG5)
- Vibrio campbellii (strain ATCC BAA-1116): truD (A7MTT9)
- Vibrio cholerae serotype O1 (strain ATCC 39315 / El Tor Inaba N16961): truD (Q9KUJ0)
- Vibrio cholerae serotype O1 (strain ATCC 39541 / Classical Ogawa 395 / O395): truD (A5F9D8)
- Vibrio cholerae serotype O1 (strain M66-2): truD (C3LS20)
- Vibrio parahaemolyticus serotype O3:K6 (strain RIMD 2210633): truD (Q87LQ4)
- Vibrio vulnificus (strain CMCP6): truD (Q8DC58)
- Vibrio vulnificus (strain YJ016): truD (Q7MHQ6)
- Wolinella succinogenes (strain ATCC 29543 / DSM 1740 / CCUG 13145 / JCM 31913 / LMG 7466 / NCTC 11488 / FDC 602W) (Vibrio succinogenes): truD (P59893)
- Xanthomonas campestris pv. campestris (strain 8004): truD (Q4UTP6)
- Xanthomonas campestris pv. campestris (strain ATCC 33913 / DSM 3586 / NCPPB 528 / LMG 568 / P 25): truD (Q8P9Y9)
- Xanthomonas campestris pv. campestris (strain B100): truD (B0RU01)
- Xanthomonas citri pv. citri (strain 306): truD (Q8PLR6)
- Xanthomonas euvesicatoria pv. vesicatoria (strain 85-10) (Xanthomonas campestris pv. vesicatoria): truD (Q3BUS6)
- Xanthomonas oryzae pv. oryzae (strain KACC10331 / KXO85): truD (Q5GYK8)
- Xanthomonas oryzae pv. oryzae (strain MAFF 311018): truD (Q2P1L2)
- Yersinia enterocolitica serotype O:8 / biotype 1B (strain NCTC 13174 / 8081): truD (A1JJT6)
- Yersinia pestis: truD (Q8ZBP8)
- Yersinia pestis (strain Pestoides F): truD (A4TPZ9)
- Yersinia pestis bv. Antiqua (strain Angola): truD (A9R117)
- Yersinia pestis bv. Antiqua (strain Antiqua): truD (Q1C476)
- Yersinia pestis bv. Antiqua (strain Nepal516): truD (Q1CLR4)
- Yersinia pseudotuberculosis serotype I (strain IP32953): truD (Q66EC1)
- Yersinia pseudotuberculosis serotype IB (strain PB1/+): truD (B2K579)
- Yersinia pseudotuberculosis serotype O:1b (strain IP 31758): truD (A7FLX6)
- Yersinia pseudotuberculosis serotype O:3 (strain YPIII): truD (B1JJF6)
